MNXR172985: 15217

Reaction: (S)-3-hydroxybutanoate (MNXM1104966) [side 1] + Na(+) (MNXM27) [side 2] = (S)-3-hydroxybutanoate (MNXM1104966) [side 2] + Na(+) (MNXM27) [side 1]
Mass and charge balanced. Transport between compartments.
Compounds:
- (S)-3-hydroxybutanoate (MNXM1104966; chebi:11047), C4H7O3, charge -1, SMILES C[C@H](O)CC(=O)[O-]
- Na(+) (MNXM27; chebi:29101), Na, charge 1, SMILES [Na+]

The same reaction in each source database:
- SABIO-RK 15217#2 (15217): Na+ [inside] + (S)-3-Hydroxybutanoate [outside] <=> Na+ [outside] + (S)-3-Hydroxybutanoate [inside]
